Organism: Synechococcus sp. (strain CC9311)

Member: D-alanine--D-alanine ligase, gene ddl (sync_0734), UniProt Q0IC71, EC 6.3.2.4
  2 D-alanine + ATP = D-alanyl-D-alanine + ADP + phosphate + H(+) [RHEA:11224]
  Cofactors: Mg(2+), Mn(2+)
  Location: Cytoplasm
  Evidence for the pathway: by sequence model
Member: Phospho-N-acetylmuramoyl-pentapeptide-transferase, gene mraY (sync_2931), UniProt Q0I604, EC 2.7.8.13
  UDP-N-acetyl-alpha-D-muramoyl-L-alanyl-gamma-D-glutamyl-meso-2,6-diaminopimeloyl-D-alanyl-D-alanine + di-trans,octa-cis-undecaprenyl phosphate = di-trans,octa-cis-undecaprenyl diphospho-N-acetyl-alpha-D-muramoyl-L-alanyl-D-glutamyl-meso-2,6-diaminopimeloyl-D-alanyl-D-alanine + UMP [RHEA:28386]
  Cofactors: Mg(2+)
  Location: Cell inner membrane; Multi-pass membrane protein
  Evidence for the pathway: by sequence model
Member: UDP-N-acetylenolpyruvoylglucosamine reductase, gene murB (sync_0027), UniProt Q0IE56, EC 1.3.1.98
  UDP-N-acetyl-alpha-D-muramate + NADP(+) = UDP-N-acetyl-3-O-(1-carboxyvinyl)-alpha-D-glucosamine + NADPH + H(+) [RHEA:12248]
  Cofactors: FAD
  Location: Cytoplasm
  Function: Cell wall formation.
  Evidence for the pathway: by sequence model
Member: UDP-N-acetylmuramate--L-alanine ligase, gene murC (sync_0028), UniProt Q0IE55, EC 6.3.2.8
  UDP-N-acetyl-alpha-D-muramate + L-alanine + ATP = UDP-N-acetyl-alpha-D-muramoyl-L-alanine + ADP + phosphate + H(+) [RHEA:23372]
  Location: Cytoplasm
  Function: Cell wall formation.
  Evidence for the pathway: by sequence model
Member: UDP-N-acetylmuramoyl-L-alanyl-D-glutamate--2,6-diaminopimelate ligase, gene murE (sync_0632), UniProt Q0ICH2, EC 6.3.2.13
  UDP-N-acetyl-alpha-D-muramoyl-L-alanyl-D-glutamate + meso-2,6-diaminopimelate + ATP = UDP-N-acetyl-alpha-D-muramoyl-L-alanyl-gamma-D-glutamyl-meso-2,6-diaminopimelate + ADP + phosphate + H(+) [RHEA:23676]
  Cofactors: Mg(2+)
  Location: Cytoplasm
  Evidence for the pathway: by sequence model
Member: UDP-N-acetylglucosamine--N-acetylmuramyl-(pentapeptide) pyrophosphoryl-undecaprenol N-acetylglucosamine transferase, gene murG (sync_2714), UniProt Q0I6M0, EC 2.4.1.227
  di-trans,octa-cis-undecaprenyl diphospho-N-acetyl-alpha-D-muramoyl-L-alanyl-D-glutamyl-meso-2,6-diaminopimeloyl-D-alanyl-D-alanine + UDP-N-acetyl-alpha-D-glucosamine = di-trans,octa-cis-undecaprenyl diphospho-[N-acetyl-alpha-D-glucosaminyl-(1->4)]-N-acetyl-alpha-D-muramoyl-L-alanyl-D-glutamyl-meso-2,6-diaminopimeloyl-D-alanyl-D-alanine + UDP + H(+) [RHEA:31227]
  Location: Cell inner membrane; Peripheral membrane protein; Cytoplasmic side
  Function: Cell wall formation. Catalyzes the transfer of a GlcNAc subunit on undecaprenyl-pyrophosphoryl-MurNAc-pentapeptide (lipid intermediate I) to form undecaprenyl-pyrophosphoryl-MurNAc-(pentapeptide)GlcNAc (lipid intermediate II).
  Evidence for the pathway: by sequence model

Pathway: peptidoglycan biosynthesis (cell wall biogenesis) in Synechococcus sp. (strain CC9311).
